arabidopsis anthocyanin A3 (cpd35541) in ModelSEED biochemistry

formula C41H44O22, charge 0, mass 889.793; SMILES O=C(C=Cc1ccc(O)cc1)OC[C@H]1O[C@@H](Oc2cc3c(O[C@@H]4O[C@H](CO)[C@@H](O)[C@H](O)[C@H]4O)cc([O-])cc3[o+]c2-c2ccc(O)c(O)c2)[C@H](O[C@@H]2OC[C@@H](O)[C@H](O)[C@H]2O)[C@@H](O)[C@@H]1O; InChIKey JSYDBTWJIIAZPU-NEVABJEQSA-N

Synonyms: cyanidin 3-O-[2"-O-(xylosyl)-6"-O-(4-coumaroyl) glucoside] 5-O-glucoside; cyanidin 3-O-[2"-O-(xylosyl)-6"-O-(p-coumaroyl) glucoside] 5-O-glucoside; cyanidin 3-O-[6-O-(4-coumaroyl)]-beta-D-sambubioside 5-O-glucoside

MetaCyc CPD-16537

Formed in:
- UDP-glucose + cyanidin 3-O-[2"-O-xylosyl) 6"-O-(p-coumaroyl) glucoside => UDP + arabidopsis anthocyanin A3 (rxn47241)
Consumed in:
- Malonyl-CoA + arabidopsis anthocyanin A3 <=> CoA + arabidopsis anthocyanin A5 (rxn42456)